# galactosylxylosylprotein 3-beta-galactosyltransferase
EC 2.4.1.134
Class: Transferases > Glycosyltransferases > Hexosyltransferases
Systematic name: UDP-alpha-D-galactose:[protein]-3-O-(beta-D-galactosyl-(1->4)-beta-D-xylosyl)-L-serine (configuration-inverting)
Also called: galactosyltransferase II; uridine diphosphogalactose-galactosylxylose galactosyltransferase; UDP-galactose:4-beta-D-galactosyl-O-beta-D-xylosylprotein 3-beta-D-galactosyltransferase; UDP-alpha-D-galactose:4-beta-D-galactosyl-O-beta-D-xylosylprotein 3-beta-D-galactosyltransferase

Reaction:
* UDP-alpha-D-galactose + [protein]-3-O-(beta-D-galactosyl-(1->4)-beta-D-xylosyl)-L-serine = UDP + [protein]-3-O-(beta-D-galactosyl-(1->3)-beta-D-galactosyl-(1->4)-beta-D-xylosyl)-L-serine

Reactions in KEGG:
* UDP-D-galactose + G00155 <=> UDP + G00156 (R05927)

Substrates:
* UDP-alpha-D-galactose; [protein]-3-O-(beta-D-galactosyl-(1->4)-beta-D-xylosyl)-L-serine

Products:
* UDP; [protein]-3-O-(beta-D-galactosyl-(1->3)-beta-D-galactosyl-(1->4)-beta-D-xylosyl)-L-serine

Pathways:
* Glycosaminoglycan biosynthesis - chondroitin sulfate / dermatan sulfate (map00532)
* Glycosaminoglycan biosynthesis - heparan sulfate / heparin (map00534)
* Metabolic pathways (map01100)

Comment:
* Involved in the biosynthesis of the linkage region of glycosaminoglycan chains as part of proteoglycan biosynthesis (chondroitin, dermatan and heparan sulfates). Requires Mn2+.

Orthologs:
* galactosylxylosylprotein 3-beta-galactosyltransferase (B3GALT6, K00734): human B3GALT6

History:
* EC 2.4.1.134 created 1984, modified 2002

References:
* Robinson JA and Robinson HC. Initiation of chondroitin sulphate synthesis by beta-D-galactosides. Substrates for galactosyltransferase II. Biochem J 227:805-14 (1985) PMID:3924029
* Schwartz NB and Roden L. Biosynthesis of chondroitin sulfate. Solubilization of chondroitin sulfate glycosyltransferases and partial purification of uridine diphosphate-D-galactose:D-xylose galactosyltrans. J Biol Chem 250:5200-7 (1975) PMID:1150655
* Bai X et al. Biosynthesis of the linkage region of glycosaminoglycans: cloning and activity of galactosyltransferase II, the sixth member of the beta 1,3-galactosyltransferase family (beta 3GalT6). J Biol Chem 276:48189-95 (2001) PMID:11551958
